PKP1 (plakophilin 1)
Homo sapiens, PhosphoSitePlus regulatory sites

Protein type: Cell adhesion; Motility/polarity/chemotaxis
UniProt: Q13835

Modified sites with a known effect (11):
- S118 phosphorylation: EPDNRRFsSYSQMEN | function: intracellular localization | PMID 23444369
- S155 phosphorylation: QKIKASRsEPDLYCD | function: molecular association, regulation; intracellular localization | process: cell adhesion, inhibited | protein binding: 14-3-3 gamma (induced) | note: destabilizing desmosomal adhesion;  increased the cytosolic fraction of PKP | PMID 29678907
- T166 phosphorylation: LYCDPRGtLRKGTLG | function: activity, induced; protein stabilization | process: cell motility, induced; cell growth, induced; translation, induced; cell adhesion, inhibited | PMID 23444369
- T171 phosphorylation: RGTLRKGtLGSKGQK | function: activity, induced; protein stabilization | process: cell motility, induced; cell growth, induced; translation, induced; cell adhesion, inhibited | PMID 23444369
- S174 phosphorylation: LRKGTLGsKGQKTTQ | function: activity, induced; protein stabilization | process: cell motility, induced; cell growth, induced; translation, induced; cell adhesion, inhibited | PMID 23444369
- T179 phosphorylation: LGSKGQKtTQNRYSF | function: activity, induced; protein stabilization | process: cell motility, induced; cell growth, induced; translation, induced; cell adhesion, inhibited | PMID 23444369
- T180 phosphorylation: GSKGQKTtQNRYSFY | function: activity, induced; protein stabilization | process: cell motility, induced; cell growth, induced; translation, induced; cell adhesion, inhibited | PMID 23444369
- S185 phosphorylation: KTTQNRYsFYSTCSG | function: activity, induced; protein stabilization | process: cell motility, induced; cell growth, induced; translation, induced; cell adhesion, inhibited | PMID 23444369
- S188 phosphorylation: QNRYSFYsTCSGQKA | function: activity, induced; protein stabilization | process: cell motility, induced; cell growth, induced; translation, induced; cell adhesion, inhibited | PMID 23444369
- T189 phosphorylation: NRYSFYStCSGQKAI | function: activity, induced; protein stabilization | process: cell motility, induced; cell growth, induced; translation, induced; cell adhesion, inhibited | PMID 23444369
- S191 phosphorylation: YSFYSTCsGQKAIKK | function: activity, induced; protein stabilization | process: cell motility, induced; cell growth, induced; translation, induced; cell adhesion, inhibited | PMID 23444369
